MNXR164459: reaction in the MetaNetX namespace

Reaction: a partially deacetylated poly-beta-1,6-N-acetyl-D-glucosamine (fragment 1) + a partially deacetylated poly-beta-1,6-N-acetyl-D-glucosamine (fragment 2) = a partially deacetylated poly-beta-1,6-N-acetyl-D-glucosamine I + H2O
Not balanced or not checked.
EC numbers: 3.2.1

The same reaction in each source database:
- MetaCyc RXN-19793: a partially deacetylated poly-beta-1,6-N-acetyl-D-glucosamine I + H2O => a partially deacetylated poly-beta-1,6-N-acetyl-D-glucosamine (fragment 2) + a partially deacetylated poly-beta-1,6-N-acetyl-D-glucosamine (fragment 1)
